Characterised fungal biosynthetic genes: arthripenoids (FunBGCs)

Organism: Arthrinium sp. NF2194

Genes, in cluster order
- atnF (AYO60879.1): UbiA-like prenyltransferase AtnF